# G0s2 (G0/G1 switch gene 2)

Organism: Mus musculus
Source: PhosphoSitePlus regulatory sites

Modified sites with a known effect (1):
- K25 ubiquitylation: KPRGKLVkLYVLGSV | domain G0-G1_switch_2 | function: protein degradation | PMID 27248498

Protein type: Apoptosis; Mitochondrial
UniProt: Q61585
